MNXR156470: Lipopolysaccharide with a long O-antigenconsisting of 15 repeat unitsgroup O:13 export

Reaction: Extracellular lipopolysaccharide group O:13 with a long O antigen polysaccharide [side 1] = Extracellular lipopolysaccharide group O:13 with a long O antigen polysaccharide [side 2]
Mass and charge balanced. Transport between compartments.

The same reaction in each source database:
- BiGG EX_LPS13__L_e (Lipopolysaccharide with a long O-antigenconsisting of 15 repeat unitsgroup O:13 export): Extracellular lipopolysaccharide group O:13 with a long O antigen polysaccharide [model boundary] = Extracellular lipopolysaccharide group O:13 with a long O antigen polysaccharide [extracellular]
- BiGG LPS13TL (Lipopolysaccharide with long O-antigen consisting of 25 repeat units group O:13 lpt translocase via ATP binding cassette): Extracellular lipopolysaccharide group O:13 with a long O antigen polysaccharide [extracellular] = Extracellular lipopolysaccharide group O:13 with a long O antigen polysaccharide [periplasm]
